# beta-amyrin synthase
KEGG ortholog K15813
Symbol: LUP4
EC: 5.4.99.39

Reactions catalysed
(S)-2,3-Epoxysqualene <=> beta-Amyrin (R06469)

Pathways
Sesquiterpenoid and triterpenoid biosynthesis (map00909)
Biosynthesis of various plant secondary metabolites (map00999)
Metabolic pathways (map01100)
Biosynthesis of secondary metabolites (map01110)

Modules
QS-7 biosynthesis, 2,3-epoxysqualene => QS-7 (M00971)

Functional classification
Enzymes > 5. Isomerases > 5.4  Intramolecular transferases > 5.4.99  Transferring other groups > 5.4.99.39  beta-amyrin synthase

Genes in model organisms
Arabidopsis thaliana (thale cress): BAS

Cross-references
GO: 0042300

References
Haralampidis K et al. Biosynthesis of triterpenoid saponins in plants. Adv Biochem Eng Biotechnol 75:31-49 (2002) doi:10.1007/3-540-44604-4_2
Shibuya M et al. Identification of a product specific beta-amyrin synthase from Arabidopsis thaliana. Plant Physiol Biochem 47:26-30 (2009) doi:10.1016/j.plaphy.2008.09.007
